Regulator: CHD8
Type: protein
Organism: Homo sapiens
Identifier: Q9HCK8
Protein name: ATP-dependent chromatin remodeler CHD8

Targets:
CHD8 up-regulates the activity of MLL/SET subcomplex (complex) by binding. PMID 20085832
CHD8 up-regulates the activity of RNA Polymerase II (complex) by binding. PMID 19255092
CHD8 down-regulates CTNNB1 by binding. PMID 15367660
CHD8 increases the expression of CCNE2 by transcriptional regulation. PMID 19255092
CHD8 increases the expression of TYMS by transcriptional regulation. PMID 19255092
CHD8 down-regulates the quantity of ASCL1 by transcriptional regulation. PMID 32839322
CHD8 down-regulates the quantity of DCX by transcriptional regulation. PMID 32839322
CHD8 down-regulates the quantity of MAP2 by transcriptional regulation. PMID 32839322
CHD8 down-regulates the quantity of NEFM by transcriptional regulation. PMID 32839322
CHD8 down-regulates the quantity of NEUROD4 by transcriptional regulation. PMID 32839322
CHD8 down-regulates the quantity of NEUROG1 by transcriptional regulation. PMID 32839322
CHD8 down-regulates the quantity of SOX11 by transcriptional regulation. PMID 32839322
CHD8 down-regulates the quantity of SOX2 by transcriptional regulation. PMID 32839322
CHD8 down-regulates the quantity of SOX3 by transcriptional regulation. PMID 32839322
CHD8 down-regulates the quantity of SOX7 by transcriptional regulation. PMID 32839322